Organism: Homo sapiens

Regulation collected from pathway and interaction resources:
MAPK1 (Mitogen-activated protein kinase 1) activates [this gene product] [HINT, HPRD, InnateDB, PhosphoNetworks, PhosphoPoint, PhosphoSite, SIGNOR, iPTMnet, phosphoELM; PMID 10627507, 14988395]
MAPK3 (Mitogen-activated protein kinase 3) activates [this gene product] [HINT, HPRD, InnateDB, PhosphoNetworks, PhosphoPoint, PhosphoSite, SIGNOR, iPTMnet, phosphoELM; PMID 10627507, 14988395]
SCAP (Sterol regulatory element-binding protein cleavage-activating protein) activates [this gene product] [HPRD, SIGNOR; PMID 10896675, 12202038]
CASP1 (Caspase-1) activates [this gene product] [SPIKE; PMID 16990137]
MBTPS1 (Membrane-bound transcription factor site-1 protease) activates [this gene product] [SIGNOR, Wang; PMID 10644685]
MBTPS2 (Membrane-bound transcription factor site-2 protease) activates [this gene product] [SIGNOR, Wang; PMID 10419520]
RNF139 (E3 ubiquitin-protein ligase RNF139) inhibits [this gene product] [SIGNOR; PMID 20068067]
Signalling regulators without a cited paper, each inhibits [this gene product]: ATF6 [Wang]
PPARG (Peroxisome proliferator-activated receptor gamma) represses transcription of [this gene product] [ExTRI, GEREDB, NTNU.Curated; PMID 19681867, 19808779]
FOXP3 (Forkhead box protein P3) regulates transcription of [this gene product] [HTRIdb; PMID 20554955]
PPARA (Peroxisome proliferator-activated receptor alpha) represses transcription of [this gene product] [TRRUST, DoRothEA confidence D; PMID 16946405]
SP1 (Transcription factor Sp1) induces transcription of [this gene product] [ENCODE-proximal, ExTRI, NTNU.Curated; PMID 19808779]
[this gene product] ([this gene product]) induces transcription of [this gene product] [ENCODE-proximal, HOCOMOCO, JASPAR, TFactS, DoRothEA confidence A; PMID 8900111]
TTF1 (Transcription termination factor 1) induces transcription of [this gene product] [ExTRI, NTNU.Curated; PMID 23625920]
Transcription factors without a cited paper, each regulates transcription of [this gene product]: CEBPA [PAZAR, RegNetwork, TRED, DoRothEA confidence A]
hsa-miR-185 targets the mRNA of [this gene product] [miRTarBase; PMID 23951060, 25914460]
hsa-miR-128a targets the mRNA of [this gene product] [miRTarBase; PMID 23990020]
hsa-miR-28-5p targets the mRNA of [this gene product] [miRTarBase; PMID 32028704]
hsa-miR-342-3p targets the mRNA of [this gene product] [miRTarBase; PMID 23951060]
Phosphorylation at Ser432 by MAPK3 [KEA, PhosphoNetworks, PhosphoSite, SIGNOR, phosphoELM; PMID 14988395]; MAPK1 [KEA, PhosphoNetworks, PhosphoSite, SIGNOR, phosphoELM; PMID 14988395]
Phosphorylation at Ser455 by MAPK3 [KEA, PhosphoNetworks, PhosphoSite, SIGNOR, phosphoELM; PMID 14988395]; MAPK1 [KEA, PhosphoNetworks, PhosphoSite, SIGNOR, phosphoELM; PMID 14988395]
Binding partners, no direction known: ABLIM1 [SPIKE; PMID 20936779]; ABLIM2 [SPIKE; PMID 20936779]; ARHGEF1 [SPIKE; PMID 20936779]; ARRB1 [SPIKE; PMID 20936779]; ATF7IP [SPIKE; PMID 20936779]; ATXN1 [SPIKE; PMID 20936779]; CASP3 [ELM, HPRD; PMID 8605870]; CASP8AP2 [SPIKE; PMID 20936779]; COPS5 [SPIKE; PMID 20936779]; CREB1 [SPIKE; PMID 20936779]; CREBBP [HINT, HPRD, Lit-BM-17, SPIKE; PMID 16799563, 8918891, 25368385, 16713569]; EGR1 [SPIKE; PMID 20936779]; FHL2 [HINT, HuRI, IntAct; PMID 33961781, 32296183]; FHL3 [SPIKE; PMID 20936779]; GOLGB1 [SPIKE; PMID 20936779]; HNF4A [HINT, HPRD, SPIKE; PMID 12855700, 20926756, 16713569, 19179483]; HSPA5 [SPIKE; PMID 20936779]; INSIG1 [BioGRID, HPRD; PMID 12202038, 12242332]; ITGB4 [SPIKE; PMID 20936779]; NFYA [SPIKE; PMID 20936779]; NFYC [HuRI, SPIKE; PMID 20936779]; OS9 [SPIKE; PMID 20936779]; PIAS1 [SPIKE; PMID 20936779]; PIAS2 [SPIKE; PMID 20936779]; PIAS3 [SPIKE; PMID 20936779]; PSMD4 [SPIKE; PMID 20936779]; RAB11B [HPRD, SPIKE; PMID 16169070, 17145710]; SLC4A4 [SPIKE; PMID 20936779]; SMAD3 [HPRD, SPIKE; PMID 15527767, 17145710]; SP1 [HINT, HPRD, IntAct, Lit-BM-17, SPIKE; PMID 10976766, 20936779, 16713569]
Binding partners, no direction known: SPTBN1 [SPIKE; PMID 20936779]; [this gene product] [BioGRID, HINT, HPRD, Lit-BM-17; PMID 15798184, 11283257, 14645851]; TTC1 [SPIKE; PMID 20936779]; UBE2I [BioGRID, HPRD, SPIKE; PMID 12615929, 16713569]; ZDHHC17 [SPIKE; PMID 20936779]; ZMYM2 [SPIKE; PMID 20936779]; ZYX [SPIKE; PMID 20936779]

Intercellular roles and location: intracellular, transmembrane

Target: SREBF2
Identifier: Q12772
Protein name: Sterol regulatory element-binding protein 2